Regulator: PRDM11 (PR/SET domain 11)
Species: Homo sapiens
Database: CollecTRI2
Regulator class: DNA-binding transcription factor
Content: signed links from curated resources and from text mining of abstracts (ExTRI2); counts in brackets are statements of an increase or a decrease

Repressed targets (3):
- FOS (Fos proto-oncogene, AP-1 transcription factor subunit): GOA; PMID 25499759
- JUN (Jun proto-oncogene, AP-1 transcription factor subunit): GOA; PMID 25499759
- VAV3 (vav guanine nucleotide exchange factor 3): GOA; PMID 25499759
